Pathway: lipoprotein biosynthesis (diacylglyceryl transfer)
Organism: Frankia alni (strain DSM 45986 / CECT 9034 / ACN14a)

Class: Protein modification

Member: Phosphatidylglycerol--prolipoprotein diacylglyceryl transferase, gene lgt (FRAAL4966), UniProt Q0RFY2, EC 2.5.1.145
  L-cysteinyl-[prolipoprotein] + a 1,2-diacyl-sn-glycero-3-phospho-(1'-sn-glycerol) = an S-1,2-diacyl-sn-glyceryl-L-cysteinyl-[prolipoprotein] + sn-glycerol 1-phosphate + H(+) [RHEA:56712]
  Location: Cell membrane; Multi-pass membrane protein
  Evidence for the pathway: by sequence model
